Pathway figure: Constellation of cholesterol-dependent processes associated with SARS-CoV-2 infection
Paper: The constellation of cholesterol-dependent processes associated with SARS-CoV-2 infection. Francisco J. Barrantes. Prog Lipid Res. 2022 Jul;87:101166-101166. PMC9059347, F3
Automatic matches of the figure's words to Homo sapiens gene names (unchecked): HSD11B1, ALB, APOA1, APOA2, APOE, CLU, SCARB1, ACE2, IL16, TNF, SREBF2, CXCL10, CXCL11, CXCL12, CXCL13, CXCL14, CXCL9, PF4, CXCL1, CXCL2, CXCL3, CXCL5, CXCL6, CXCL8, PPBP, LINC00689

Caption: Increased susceptibility to SARS-CoV-2 viral infection upon expression of scavenger receptor class B type 1 (SR-B1) and rerouting of SREBP pathway to cytokine production. SR-B1 is one of the cell-surface proteins acting as HDL receptor and mainly involved in the uptake of cholesteryl esters (CE). According to recent views, SR-B1 expression facilitates SARS-CoV-2 adhesion to the host-cell membrane via an indirect mechanism whereby SARS-CoV-2 virus (2) binds to the HDL-CE complexes (1) forming HDL-CE-virus supramolecular assemblies. The HDL-CE complexes are recognized by SR-B1 (4) while the virus cargo is recognized by its cognate receptor, ACE2 (step 5) []. Under normal conditions, SREBP2 activity increases cholesterol biosynthesis; in SARS-CoV-2 infection the ER-resident protein is translocated to the nucleus (6) and increases the production of pro-inflammatory cytokines and chemokines (7). AM580 (chemical formula shown in top-right) is a stable benzoic derivative of retinoic acid. The drug targets SRBP2.
